Foxn2 (MGI:MGI:1347478)
GO-CAM causal activity model. Organism: Mus musculus.

Annotated activities:
- Foxn2 acts causally upstream of or within skeletal muscle cell differentiation [mutant phenotype: PMID 22147266]